# L-Glutamyl-[peptidyl-carrier protein]
KEGG compound C22367
Also called: L-Glutamyl-[pcp]

[Properties]
  Formula: C5H8NO3SR

[Reactions]
  (L-Glutamyl)adenylate + Peptidyl-carrier protein <=> AMP + L-Glutamyl-[peptidyl-carrier protein] (R12729, EC 6.2.1.68)
  ATP + L-Glutamate + Peptidyl-carrier protein <=> AMP + Diphosphate + L-Glutamyl-[peptidyl-carrier protein] (R12730, EC 6.2.1.68)

[Comment]
  Generic compound in reaction hierarchy
  R = PCP (peptidyl carrier protein)

[Cross-references]
  PubChem: 497619727
